# References for The PRD1 Phage P35 Holin (P35 Holin) Family (TC 1.E.5)

Quinones-Olvera, N., S.V. Owen, L.M. McCully, M.G. Marin, E.A. Rand, A.C. Fan, O.J. Martins Dosumu, K. Paul, C.E. Sanchez Castaño, R. Petherbridge, J.S. Paull, and M. Baym. (2024). Diverse and abundant phages exploit conjugative plasmids. Nat Commun 15: 3197.
Rydman, P.S. and D.H. Bamford. (2003). Identification and mutational analysis of bacteriophage PRD1 holin protein P35. J. Bacteriol. 185: 3795-3803.
Sänger, P.A., M. Knüpfer, M. Kegel, B. Spanier, E.M. Liebler-Tenorio, and T.M. Fuchs. (2023). Regulation and Functionality of a Holin/Endolysin Pair Involved in Killing of Galleria mellonella and Caenorhabditis elegans by Yersinia enterocolitica. Appl. Environ. Microbiol. e0003623. [Epub: Ahead of Print]
Springer, K., S. Reuter, M. Knüpfer, L. Schmauder, P.A. Sänger, A. Felsl, and T.M. Fuchs. (2018). Activity of a Holin-Endolysin System in the Insecticidal Pathogenicity Island of Yersinia enterocolitica. J. Bacteriol. 200:.
Zhang, X., Y. Chen, T. Yan, H. Wang, R. Zhang, Y. Xu, Y. Hou, Q. Peng, and F. Song. (2024). Cell death dependent on holins LrgAB repressed by a novel ArsR family regulator CdsR. Cell Death Discov 10: 173.
Ziedaite, G., R. Daugelavicius, J.K. Bamford, and D.H. Bamford. (2005). The Holin protein of bacteriophage PRD1 forms a pore for small-molecule and endolysin translocation. J. Bacteriol. 187: 5397-5405.